# MBNL2
Organism: Homo sapiens
Identifier: Q5VZF2
Protein name: Muscleblind-like protein 2

Regulation collected from pathway and interaction resources:
- AR (Androgen receptor) regulates transcription of MBNL2 [HTRIdb; PMID 20610535]
- E2F4 (Transcription factor E2F4) regulates transcription of MBNL2 [HTRIdb; PMID 17531812]
- FOXP3 (Forkhead box protein P3) regulates transcription of MBNL2 [HTRIdb; PMID 20554955]
- GATA3 (Trans-acting T-cell-specific transcription factor GATA-3) induces transcription of MBNL2 [ExTRI, NTNU.Curated, PAZAR, ReMap, DoRothEA confidence B; PMID 19924793]
- hsa-miR-302d targets the mRNA of MBNL2 [miR2Disease, miRTarBase, miRecords; PMID 19229866]
- hsa-miR-30a-5p targets the mRNA of MBNL2 [miRTarBase; PMID 26840300]
- hsa-miR-30b-5p targets the mRNA of MBNL2 [miRTarBase; PMID 26840300]
- hsa-miR-30e-5p;hsa-miR-30e targets the mRNA of MBNL2 [miRTarBase; PMID 26840300]
- hsa-miR-372-3p targets the mRNA of MBNL2 [miRTarBase; PMID 19229866]

Intercellular roles and location: intracellular